Improving the Production of Riboflavin by Introducing a Mutant Ribulose 5-Phosphate 3-Epimerase Gene in Bacillus subtilis
Improving the Production of Riboflavin by Introducing a Mutant Ribulose 5-Phosphate 3-Epimerase Gene in Bacillus subtilis. Bin Yang, et al. Front Bioeng Biotechnol. 2021;9:704650. PMC8359813, F1

Overview of the riboflavin biosynthesis pathway and related pathways in B. subtilis. Glucose enters the oxidative pentose-phosphate pathway (OPPP, orange), and is converted into Ru5P, which enters the purine de novo synthesis pathway (brown), which generates GTP. Ribulose-5-phosphate-3-epimerase catalyzes the interconversion of Ru5P and X5P, enabling the conversion of pentose phosphates back into F6P and G3P via transketolase and transaldolase reactions. EMP (purple) and OPPP are linked via the non-oxidative PPP (NOPPP, blue). As the precursors, GTP and Ru5P enter the riboflavin biosynthesis pathway (yellow) to generate riboflavin. Zwf, glucose 6-phosphate dehydrogenase; YkgB, 6-phosphogluconolactonase; GntZ/YqeC/YqjI, 6-phosphogluconate dehydrogenase; YwlF, ribose-5-phosphate isomerase; Prs, phosphoribosylpyrophosphate synthetase; Rpe, ribulose 5-phosphate 3-epimerase; Tkt, transketolase; YwjH, transaldolase; GuaA, GMP synthetase; RibA, GTP cyclohydrolase II/3,4-dihydroxy-2-butanone 4-phosphate synthase; RibD, 5-amino-6-(5-phosphoribosylamino)uracil reductase; RibE, riboflavin synthase (alpha subunit); RibD, riboflavin synthase (beta subunit).

Text mining of the figure suggests these Homo sapiens genes: TKT, RPE, WNK3
